EMI2 (SGD:S000002924)
GO-CAM causal activity model. Organism: Saccharomyces cerevisiae S288C.

Annotated activities:
- EMI2 acts in ascospore formation [PMID 12586695]
Other statements:
- EMI2 (located in cytoplasm) [PMID 11914276]